Left side:
- (2S)-2-amino-3-methylbutan-1-ol [(2S)-2-amino-3-methylbutan-1-ol(1+)]: CHEBI:195496; formula C5H14NO, charge 1; SMILES CC(C)[C@H]([NH3+])CO
- NAD(+) [NAD(1−)]: CHEBI:57540; formula C21H26N7O14P2, charge -1; SMILES NC(=O)c1ccc[n+]([C@@H]2O[C@H](COP(=O)([O-])OP(=O)([O-])OC[C@H]3O[C@@H](n4cnc5c(N)ncnc54)[C@H](O)[C@@H]3O)[C@@H](O)[C@H]2O)c1
- H2O [water]: CHEBI:15377; formula H2O, charge 0; SMILES O
Right side:
- 1-hydroxy-3-methylbutan-2-one: CHEBI:195497; formula C5H10O2, charge 0; SMILES CC(C)C(=O)CO
- NH4(+) [ammonium]: CHEBI:28938; formula H4N, charge 1; SMILES [NH4+]
- NADH [NADH(2−)]: CHEBI:57945; formula C21H27N7O14P2, charge -2; SMILES NC(=O)C1=CN([C@@H]2O[C@H](COP(=O)([O-])OP(=O)([O-])OC[C@H]3O[C@@H](n4cnc5c(N)ncnc54)[C@H](O)[C@@H]3O)[C@@H](O)[C@H]2O)C=CC1
- H(+) [hydron]: CHEBI:15378; formula H, charge 1; SMILES [H+]
Reaction SMILES (left to right): CC(C)[C@H]([NH3+])CO.NC(=O)C1=CC=C[N+]([C@@H]2O[C@H](COP(=O)([O-])OP(=O)([O-])OC[C@H]3O[C@@H](N4C=NC5=C4N=CN=C5N)[C@H](O)[C@@H]3O)[C@@H](O)[C@H]2O)=C1.[H]O[H]>>CC(C)C(=O)CO.[H][N+]([H])([H])[H].NC(=O)C1=CN([C@@H]2O[C@H](COP(=O)([O-])OP(=O)([O-])OC[C@H]3O[C@@H](N4C=NC5=C4N=CN=C5N)[C@H](O)[C@@H]3O)[C@@H](O)[C@H]2O)C=CC1.[H+]
Status: approved, chemically balanced.

Enzymes curated in Swiss-Prot (1 proteins, 1 organisms):
- Streptomyces virginiae (Streptomyces cinnamonensis): ADK75_29445, Amine dehydrogenase (A0A0L8M630; experimental)

These participants make up RHEA:77011: (2S)-2-amino-3-methylbutan-1-ol + NAD(+) + H2O = 1-hydroxy-3-methylbutan-2-one + NH4(+) + NADH + H(+)
Comment: Published in: Itoh, N., Yachi, C. and Kudome, T. Determining a novel NAD+-dependent amine dehydrogenase with a broad substrate range from Streptomyces virginiae IFO 12827: purification and characterization. Journal of Molecular Catalysis B: Enzymatic 10 (2000) 281–290. DOI:10.1016/S1381-1177(00)00111-9
